RHEA:60808: gibberellin A19 + O2 + H(+) = gibberellin A20 + CO2 + H2O

Left side:
- gibberellin A19 [gibberellin A19(2−)]: CHEBI:58587; formula C20H24O6, charge -2; SMILES C=C1C[C@]23C[C@@]1(O)CC[C@H]2[C@]1(C=O)CCC[C@@](C)(C(=O)[O-])[C@H]1[C@@H]3C(=O)[O-]
- O2 [dioxygen]: CHEBI:15379; formula O2, charge 0; SMILES O=O
- H(+) [hydron]: CHEBI:15378; formula H, charge 1; SMILES [H+]
Right side:
- gibberellin A20 [gibberellin A20(1−)]: CHEBI:58526; formula C19H23O5, charge -1; SMILES C=C1C[C@]23C[C@@]1(O)CC[C@H]2[C@@]12CCC[C@@](C)(C(=O)O1)[C@H]2[C@@H]3C(=O)[O-]
- CO2 [carbon dioxide]: CHEBI:16526; formula CO2, charge 0; SMILES O=C=O
- H2O [water]: CHEBI:15377; formula H2O, charge 0; SMILES O
Reaction SMILES (left to right): [H][C@@]12CC[C@]3(O)C[C@]1(CC3=C)[C@@H](C(=O)[O-])[C@@]1([H])[C@@]2(C=O)CCC[C@@]1(C)C(=O)[O-].O=O.[H+]>>[H][C@@]12CC[C@]3(O)C[C@]1(CC3=C)[C@@H](C(=O)[O-])[C@@]1([H])[C@@]23CCC[C@@]1(C)C(=O)O3.O=C=O.[H]O[H]
Status: approved, chemically balanced.
Comment: RHEA:60808 part of RHEA:60796

Literature: PMID:7765793, PMID:9177256, PMID:7630935
